Organism: Homo sapiens

Regulation collected from pathway and interaction resources:
1. EGFR (Epidermal growth factor receptor) acts on [this gene product] [HPRD, PhosphoPoint; PMID 9374534]
2. INSR (Insulin receptor) acts on [this gene product] [HPRD, PhosphoPoint; PMID 9756945]
3. Signalling regulators without a cited paper, each activates [this gene product]: PRNP [KEGG-MEDICUS]
4. AR (Androgen receptor) regulates transcription of [this gene product] [HTRIdb; PMID 20610535]
5. EP300 (Histone acetyltransferase p300) induces transcription of [this gene product] [ENCODE-distal, SIGNOR; PMID 15199055]
6. PPARGC1A (Peroxisome proliferator-activated receptor gamma coactivator 1-alpha) induces transcription of [this gene product] [SIGNOR; PMID 15199055]
7. RORA (Nuclear receptor ROR-alpha) induces transcription of [this gene product] [SIGNOR; PMID 15199055]
8. Binding partners, no direction known: CAVIN1 [HINT, IntAct; PMID 19726876, 33961781]; NOS1 [HPRD, KEGG; PMID 9353265]

Intercellular roles and location: intracellular, peripheral, plasma membrane, receptor, transmembrane

Target: CAV3
Identifier: P56539
Protein name: Caveolin-3